MNXR153165: Ethanolamine phosphotransferase

Reaction: CMP (MNXM1103302) + phosphatidylethanolamine (MNXM115) = CDP-ethanolamine (MNXM1103456) + Diacylglycerol (homo sapiens) (MNXM738565)
Not balanced or not checked.
Compounds:
- CMP (MNXM1103302; chebi:60377), C9H12N3O8P, charge -2, SMILES NC1=NC(=O)N([C@@H]2O[C@H](COP(=O)([O-])[O-])[C@@H](O)[C@H]2O)C=C1
- phosphatidylethanolamine (MNXM115; chebi:16038), C7H12NO8P*2, charge 0, SMILES [*]C(=O)OCC(COP(=O)(O)OCCN)OC([*])=O
- CDP-ethanolamine (MNXM1103456; chebi:57876), C11H19N4O11P2, charge -1, SMILES NC1=NC(=O)N([C@@H]2O[C@H](COP(=O)([O-])OP(=O)([O-])OCC[NH3+])[C@@H](O)[C@H]2O)C=C1
- Diacylglycerol (homo sapiens) (MNXM738565; biggM:dag_hs), C47H68O5, charge 0, SMILES CCC=CC/C=C\C/C=C\C/C=C\C/C=C\CC=CCCC(=O)OC[C@H](CO)OC(=O)CC/C=C\C/C=C\C/C=C\C/C=C\C/C=C\C/C=C\CC
EC numbers: 2.7.8.1 (ethanolaminephosphotransferase)

The same reaction in each source database:
- BiGG CEPTE (Ethanolamine phosphotransferase): CMP C9H12N3O8P + H+ + Phosphatidylethanolamine (homo sapiens) = CDPethanolamine C11H19N4O11P2 + Diacylglycerol (homo sapiens)
